Ligand: GSK2018682
Type: synthetic organic

Targets:
S1P1 receptor [S1PR1] (agonist; pEC50 7.7; human; PMID 27128606)
S1P5 receptor [S1PR5] (agonist; pEC50 7.2; human; PMID 27128606)